Oxidation of Branched-Chain Fatty Acids
Source: PathBank, through Pathway Commons. Organism: Homo sapiens.
Genes (12): ABCD1, ABCD2, ACSL1, ALDH2, CPT2, CRAT, HACL1, PEX13, PEX14, PHYH, SLC25A20, SLC27A2
Small molecules (20): (R)-carnitine; 2-deoxy-D-ribofuranose 1-phosphate; 2-hydroxyphytanoyl-CoA; 2-oxoglutaric acid; 4,8-Dimethylnonanoyl-CoA; ADP; ATP; Coenzyme A; O-(4,8-dimethylnonanoyl)carnitine; O-acetylcarnitine; O-propanoylcarnitine; acetyl-CoA; diphosphate(4-); formyl-CoA; phytanic acid; phytanoyl-CoA; pristanal; pristanic acid; propionyl-CoA; succinic acid
Pathway Commons derived these pairs by rule from the database's reactions. Any PMIDs belong to those reactions, and may not test the pair.

Binary relations derived from the pathway's reactions:
- Each of ABCD1, ABCD2 catalyses a step that precedes the step catalysed by PHYH.
- ACSL1 catalyses a step that precedes the step catalysed by ABCD1 [PMID 1531127, 15292367, 17039367, 18854420]; ABCD2 [PMID 15292367, 17039367, 18854420].
- CPT2 catalyses a step that precedes the step catalysed by ALDH2, PEX13, PEX14; CRAT [PMID 1528846, 1988962, 3759988, 11257506, 11274214, 12526798].
- CRAT catalyses a step that precedes the step catalysed by ALDH2, PEX13, PEX14; CPT2 [PMID 1528846, 1988962, 3759988, 11257506, 11274214, 12526798].
- Each of PEX13, PEX14 catalyses a step that precedes the step catalysed by SLC25A20.
- PHYH catalyses a step that precedes the step catalysed by HACL1 [PMID 8144536, 8954107, 9166898, 9326940, 10468558, 10767344 and 6 more].
- SLC27A2 catalyses a step that precedes the step catalysed by ABCD1, ABCD2 [PMID 16357361, 16868315, 17495600, 17901542, 18854420].
- Each of 4,8-Dimethylnonanoyl-CoA, O-(4,8-dimethylnonanoyl)carnitine is consumed under control of CPT2.
- Coenzyme A is consumed under control of ACSL1, ALDH2, CPT2, CRAT, SLC27A2.
- Each of acetyl-CoA, O-propanoylcarnitine, O-acetylcarnitine is consumed under control of CRAT.
- ATP is consumed under control of ACSL1, SLC27A2.
- 2-hydroxyphytanoyl-CoA is consumed under control of HACL1 [PMID 9166898, 10468558].
- phytanoyl-CoA is consumed under control of PHYH [PMID 9565335, 11555634, 16186124].
- propionyl-CoA is consumed under control of CRAT [PMID 2351134, 12562770].
- phytanic acid is consumed under control of ACSL1; SLC27A2 [PMID 10198260].
- (R)-carnitine is consumed under control of CPT2 [PMID 44, 1528846, 1988962, 3955080, 7551818, 7977144 and 31 more]; CRAT [PMID 3759988, 7654220, 7829107, 11257506, 12526798, 15464416].
- 2-oxoglutaric acid is consumed under control of PHYH.
- pristanal is consumed under control of ALDH2.
- pristanic acid is consumed under control of ACSL1.
- 4,8-Dimethylnonanoyl-CoA is used to produce Coenzyme A, O-(4,8-dimethylnonanoyl)carnitine.
- Coenzyme A is used to produce (R)-carnitine, 2-deoxy-D-ribofuranose 1-phosphate, 4,8-Dimethylnonanoyl-CoA, ADP, acetyl-CoA, diphosphate(4-), phytanoyl-CoA, propionyl-CoA.
- acetyl-CoA is used to produce Coenzyme A, O-acetylcarnitine.
- ATP is used to produce ADP, diphosphate(4-), phytanoyl-CoA.
- 2-hydroxyphytanoyl-CoA is used to produce formyl-CoA, pristanal [PMID 9166898, 10468558].
- phytanoyl-CoA is used to produce 2-hydroxyphytanoyl-CoA [PMID 11555634, 16186124]; succinic acid.
- propionyl-CoA is used to produce Coenzyme A; O-propanoylcarnitine [PMID 2351134, 12562770].
- phytanic acid is used to produce phytanoyl-CoA [PMID 10198260]; ADP, diphosphate(4-).
- (R)-carnitine is used to produce Coenzyme A, O-(4,8-dimethylnonanoyl)carnitine, O-acetylcarnitine; O-propanoylcarnitine [PMID 4475632, 5810070, 12133002].
- O-propanoylcarnitine is used to produce propionyl-CoA; (R)-carnitine [PMID 4475632, 5810070, 12133002].
- 2-oxoglutaric acid is used to produce 2-hydroxyphytanoyl-CoA, succinic acid.
- Each of pristanal, pristanic acid is used to produce 2-deoxy-D-ribofuranose 1-phosphate.
- O-(4,8-dimethylnonanoyl)carnitine is used to produce (R)-carnitine, 4,8-Dimethylnonanoyl-CoA.
- O-acetylcarnitine is used to produce (R)-carnitine, acetyl-CoA.
- ACSL1 controls production of 2-deoxy-D-ribofuranose 1-phosphate, ADP, diphosphate(4-), phytanoyl-CoA.
- ALDH2 controls production of 2-deoxy-D-ribofuranose 1-phosphate.
- CPT2 controls production of 4,8-Dimethylnonanoyl-CoA, Coenzyme A, O-(4,8-dimethylnonanoyl)carnitine; (R)-carnitine [PMID 44, 1528846, 1988962, 3955080, 7551818, 7977144 and 31 more].
- CRAT controls production of Coenzyme A, acetyl-CoA, propionyl-CoA; (R)-carnitine [PMID 3759988, 7654220, 7829107, 11257506, 15464416]; O-propanoylcarnitine [PMID 2351134, 12562770]; O-acetylcarnitine [PMID 12526798].
- HACL1 controls production of formyl-CoA, pristanal [PMID 9166898, 10468558].
- PHYH controls production of 2-hydroxyphytanoyl-CoA [PMID 11555634, 16186124]; succinic acid.
- SLC27A2 controls production of phytanoyl-CoA [PMID 10198260]; ADP, diphosphate(4-).
- Each of 4,8-Dimethylnonanoyl-CoA, acetyl-CoA, propionyl-CoA reacts with (R)-carnitine.
- Coenzyme A reacts with ATP, O-(4,8-dimethylnonanoyl)carnitine, O-acetylcarnitine, O-propanoylcarnitine, phytanic acid, pristanal, pristanic acid.
- ATP reacts with phytanic acid.
- phytanoyl-CoA reacts with 2-oxoglutaric acid.
- Each of ABCD1, ABCD2 controls transport of the chemical phytanoyl-CoA.
- Each of PEX13, PEX14 controls transport of the chemical 2-deoxy-D-ribofuranose 1-phosphate, O-(4,8-dimethylnonanoyl)carnitine, O-acetylcarnitine, O-propanoylcarnitine.
- SLC25A20 controls transport of the chemical O-(4,8-dimethylnonanoyl)carnitine, O-acetylcarnitine, O-propanoylcarnitine.
- Found in complexes with one another: ABCD1, ABCD2.
- Found in complexes with one another: PEX13, PEX14.